acyl-glycerolphosphoglycerol (S. typhimurium) (cpd29708) in ModelSEED biochemistry

Formed in:
- H2O + 0.02 Phosphatidylglycerol (S. typhimurium) <=> H+ + 0.69 Palmitate + 0.02 ocdca + 0.13 Myristic acid + 0.04 hexadecenoate + 0.03 octadecenoate + 0.03 octadecynoate + 0.02 acyl-glycerolphosphoglycerol (S. typhimurium) + 0.06 Octadecatetraenoic acid (n-C18:4) (rxn30517)
Consumed in:
- H2O + 0.02 acyl-glycerolphosphoglycerol (S. typhimurium) <=> H+ + 0.69 Palmitate + 0.02 ocdca + Glycerophosphoglycerol + 0.13 Myristic acid + 0.04 hexadecenoate + 0.03 octadecenoate + 0.03 octadecynoate + 0.06 Octadecatetraenoic acid (n-C18:4) (rxn30489)